Reaction: PMF (MNXM01) [side 1] + O-phospho-L-serine (MNXM1094062) [side 1] = PMF (MNXM01) [side 2] + O-phospho-L-serine (MNXM1094062) [side 2]
Mass and charge balanced. Transport between compartments.
Compounds:
- PMF (MNXM01; mnx:PMF), H, charge 1, SMILES [H+]
- O-phospho-L-serine (MNXM1094062; chebi:57524), C3H6NO6P, charge -2, SMILES [NH3+][C@@H](COP(=O)([O-])[O-])C(=O)[O-]

The same reaction in each source database:
- BiGG: H+ [cytosol] + O-Phospho-L-serine [cytosol] = H+ [extracellular] + O-Phospho-L-serine [extracellular]
- ModelSEED: H+ [outside] + phosphoserine [outside] = H+ [inside] + phosphoserine [inside]

Names: O Phospho L serine transport in via proton symport; O-Phospho-L-serine transport in via proton symport; PSER_Lt6

Source identifiers: BiGG PSER_Lt6, ModelSEED rxn05640
MetaNetX MNXR191169
